EC 5.5.1.26: nogalonic acid methyl ester cyclase

Other names: methyl nogalonate cyclase
Class: Isomerases (EC 5.-.-.-) > Intramolecular lyases (EC 5.5.-.-) > Intramolecular lyases (EC 5.5.1.-)
Reaction catalysed:
- nogalaviketone = methyl nogalonate
Rhea reactions: nogalaviketone = methyl nogalonate (RHEA:44356)
Comments:
- The enzyme, characterized from the bacterium Streptomyces nogalater, is involved in the biosynthesis of the aromatic polyketide nogalamycin.
Pathways recorded on its proteins:
- Antibiotic biosynthesis (1)

Swiss-Prot proteins (1 in 1 organisms):
- Streptomyces nogalater: snoaL (Q9RN59)
